4,4'-bisphenol F
organism not stated, Comparative Toxicogenomics Database, MeSH C008745

Interactions in context:
- 4,4'-bisphenol F affects the reaction [ESR1 protein binds to NCOA2 protein] (PMID 16546889)
- 4,4'-bisphenol F metabolite affects the reaction [ESR1 protein binds to NCOA2 protein] (PMID 16546889)

Effects on cell and tissue processes:
- 4,4'-bisphenol F results in increased negative regulation of intracellular estrogen receptor signaling pathway (PMID 25775505)
- 4,4'-bisphenol F results in increased positive regulation of intracellular estrogen receptor signaling pathway (PMID 25775505)
- 4,4'-bisphenol F results in increased regulation of androgen receptor signaling pathway (PMID 25775505)
